PIGM: pathway-derived functional interactions
Reactome functional interaction network. Organism: Homo sapiens.

- PIGM is functionally linked, without direction, to [same complex] PIGX.